Candidate Homo sapiens genes, from OCR of the figure and alias matching: DUOX2, PRKD3, DUOX1, CYBB, PRKCH, RAC1, NCF2, PRKCD, NOX1, NCF1, PRKCI, NOX3, PRKCQ, NCF4, PRKCG, G6PD, PRKCB, PRKCZ, CYBA, NOX4, PRKCE, SRC, NOX5, PRKCA

Caption: Current evidence suggests that Src kinases and protein kinase C (PKC) are activated in various tissues and organs in obese, hyperinsulinemic and hyperglycemic rats and mice. Once activated, Src kinases and PKC activate G6PD, which increases oxidative stress and inflammation. When this occurs in the vasculature, it can lead to endothelial dysfunction, coronary artery disease and heart failure.
Paper: Targeting the Pentose Phosphate Pathway in Syndrome X-related Cardiovascular Complications. Sachin A. Gupte. Drug Dev Res. ;71(3):161-167. PMC2918918, Figure 4
Pathway figure: Targeting the Pentose Phosphate Pathway in Syndrome X-related Cardiovascular Complications
